Simplified illustration of the epidermal growth factor receptor (EGFR) pathway with the RAS/MAPK and PIK3CA/PTEN cascades
Mechanisms of resistance to anti-EGFR monoclonal antibody treatment in metastatic colorectal cancer. Zacharenia Saridaki, et al. World J Gastroenterol. 2010 Mar 14;16(10):1177-1187. PMC2839169, F1

Simplified illustration of the epidermal growth factor receptor (EGFR) pathway with the RAS/MAPK and PIK3CA/PTEN cascades. Specific components of the pathway are correlated with resistance to anti-EGFR monoclonal antibodies (moAbs). As shown, KRAS and BRAF mutations are correlated with resistance to anti-EGFR moAbs, while further evaluation is required for PIK3CA mutations and PTEN loss of expression.

Possible Homo sapiens genes, matched automatically to the figure's text: EGFR, PTEN, MAPK1, MTOR
